isomotiol + reduced [NADPH--hemoprotein reductase] + O2 = 19beta-hydroxyisomotiol + oxidized [NADPH--hemoprotein reductase] + H2O + H(+)
Rhea reaction RHEA:82759

Left side:
- isomotiol: CHEBI:232471; formula C30H50O, charge 0; SMILES CC(C)[C@H]1CC[C@@H]2[C@]1(C)CC[C@]1(C)C3=C(CC[C@@]21C)[C@@]1(C)CC[C@H](O)C(C)(C)[C@@H]1CC3
- reduced [NADPH--hemoprotein reductase]: GENERIC:11964; reactive part FMNH2 (CHEBI:57618)
- O2 [dioxygen]: CHEBI:15379; formula O2, charge 0; SMILES O=O
Right side:
- 19beta-hydroxyisomotiol [19β-hydroxyisomotiol]: CHEBI:232481; formula C30H50O2, charge 0; SMILES CC(C)[C@H]1C[C@H](O)[C@@H]2[C@]1(C)CC[C@]1(C)C3=C(CC[C@@]21C)[C@@]1(C)CC[C@H](O)C(C)(C)[C@@H]1CC3
- oxidized [NADPH--hemoprotein reductase]: GENERIC:11965; reactive part FMN (CHEBI:58210)
- H2O [water]: CHEBI:15377; formula H2O, charge 0; SMILES O
- H(+) [hydron]: CHEBI:15378; formula H, charge 1; SMILES [H+]
Reaction SMILES (left to right): [H][C@@]12CC[C@H](C(C)C)[C@@]1(C)CC[C@]1(C)C3=C(CC[C@@]21C)[C@@]1(C)CC[C@H](O)C(C)(C)[C@]1([H])CC3.CC1=C(C)C=C2C(=C1)NC1=C(NC(=O)NC1=O)N2C[C@H](O)[C@H](O)[C@H](O)COP(=O)([O-])[O-].O=O>>[H][C@@]12[C@@H](O)C[C@H](C(C)C)[C@@]1(C)CC[C@]1(C)C3=C(CC[C@@]21C)[C@@]1(C)CC[C@H](O)C(C)(C)[C@]1([H])CC3.CC1=C(C)C=C2C(=C1)/N=C1/C(=O)[N-]C(=O)N=C1N2C[C@H](O)[C@H](O)[C@H](O)COP(=O)([O-])[O-].[H]O[H].[H+]
Status: approved, chemically balanced.

Enzymes curated in Swiss-Prot (1 proteins, 1 organisms):
- Humicola fuscoatra (Tomato root rot fungus): fsoE, Cytochrome P450 monooxygenase fsoE (P9WEG9; physiological direction left-to-right; experimental; PMID:38654452)

Literature: PMID:38654452
